EIF5 (Homo sapiens): relations recorded in Comparative Toxicogenomics Database
Pathway Commons computed the links between genes from records about chemicals. Many just mean that two genes share a chemical or a treatment in the cited papers.

EIF5 has its expression controlled by NOG [PMID 27188386]; TP53 [PMID 19946333].
EIF5 has its state changed by OGA.
EIF5 is affected by 17beta-estradiol [PMID 16514628]; 2,3,7,8-tetrachlorodibenzodioxine [PMID 11752688, 19684285, 29935226]; 4,4'-sulfonyldiphenol [PMID 34186270]; 5-fluorouracil [PMID 17039268]; Arsenic Trioxide [PMID 20458559, 25419056]; Bisphenol B [PMID 34186270]; Copper [PMID 20971185]; Cuprizon [PMID 34122009]; Delta(9)-tetrahydrocannabinol [PMID 18454173]; FR900359 [PMID 37730182]; N(alpha)-methyl-L-tryptophan [PMID 31054353]; N-methyl-N'-nitro-N-nitrosoguanidine [PMID 12634122]; Resveratrol [PMID 19167446]; Silver [PMID 26014281]; Vitamin E [PMID 19244175]; Zinc deficiency [PMID 16979875, 18593933]; acrylamide [PMID 28959563, 32763439]; afimoxifene [PMID 16514628]; all-trans-retinoic acid [PMID 24977338, 33167477]; alpha phellandrene [PMID 25075043]; amiodarone [PMID 19774075]; aristolochic acid A [PMID 33212167]; atrazine [PMID 22378314, 26518232]; benzatropine [PMID 34122009]; benzo[a]pyrene [PMID 19770486, 20064835, 21632981, 22228805, 27901495].
EIF5 is affected by benzo[a]pyrene diol epoxide I [PMID 26238291]; biochanin A [PMID 12111696]; bis(2-ethylhexyl) phthalate [PMID 31163220]; bisphenol A [PMID 30903817, 37567409]; bisphenol F [PMID 34186270]; caffeine [PMID 35688186]; carbamazepine [PMID 24752500]; chromium(6+) [PMID 30690063]; cisplatin [PMID 33545341]; cobalt dichloride [PMID 19376846, 24386269]; copper(II) sulfate [PMID 19549813]; crocidolite asbestos [PMID 25351596]; cycloheximide [PMID 19684285]; cyclosporin A [PMID 20106945, 25562108, 27989131]; diclofenac [PMID 24752500]; dorsomorphin [PMID 27188386]; doxorubicin [PMID 29803840]; enzyme inhibitor [PMID 23301498]; formaldehyde [PMID 20655997, 23416264, 23649840]; fulvestrant [PMID 16514628]; hydrogen peroxide [PMID 20044591]; iron dichloride [PMID 35984750]; ivermectin [PMID 32959892]; lead(0) [PMID 33194959]; leflunomide [PMID 28988120].
EIF5 is affected by methyl methanesulfonate [PMID 23649840]; methylmercury chloride [PMID 23179753, 26272509, 27188386, 28001369]; methylparaben [PMID 31745603]; naphthoquinone [PMID 23811387]; ozone [PMID 35430440]; perfluorononanoic acid [PMID 32588087]; perfluorooctanoic acid [PMID 26879310]; phorbol 13-acetate 12-myristate [PMID 16979875]; piroxicam [PMID 21858171]; potassium dichromate [PMID 11678601]; progesterone [PMID 18037150, 23012394]; quercetin [PMID 35688186]; raloxifene hydrochloride [PMID 16514628]; ribonucleotide; rotenone [PMID 29955902]; silicon dioxide [PMID 25351596, 25895662]; sodium arsenite [PMID 30528433]; sulforaphane [PMID 31838189]; sunitinib [PMID 31533062]; tamoxifen [PMID 15604281]; tert-butyl hydroperoxide [PMID 15336504]; theophylline [PMID 16083514]; trichostatin A [PMID 24935251]; valproic acid [PMID 21427059, 22083351, 23179753, 24935251, 25979313].